Regulon: IscR regulon
Organism: Pelobacter carbinolicus str. DSM 2380
Source: RegPrecise 3
Regulator type: Transcription factor
Regulation mode: activator (repressor)
Size: 3 genes in 1 operons
Method: comparative genomics reconstruction; positions are relative to the first gene's start codon
Biological process: Iron-sulfur cluster biogenesis
Effector: Iron-sulfur cluster redox state
Regulator family: Rrf2
Regulator locus tag: Pcar_1861
Regulog: IscR - Desulfuromonadales

Regulated operons:
- cysE-iscR-iscS. Site: ATAGTTGACAAAAATGATCAGGCAT at -76 (score 6.5). Genes: cysE (Pcar_1862): Serine acetyltransferase (EC 2.3.1.30); iscR (Pcar_1861): Iron-sulfur cluster regulator IscR; iscS (Pcar_1860): Cysteine desulfurase (EC 2.8.1.7), IscS subfamily.
